Organism: Schizosaccharomyces pombe 972h-

Components:
swi2 (Mating-type switching protein swi2, UniProt Q10668)
swi5 (Mating-type switching protein swi5, UniProt Q9UUB7)

Evidence: physical interaction evidence used in manual assertion (ECO:0000353); intact:EBI-927011
References: PMID 14663140, PMID 36951094

Complex: SWI5-SWI2 mating-type switching complex
Complex Portal accession: CPX-25785

Selectively enables one of two cis-acting recombination enhancers, SRE2 adjacent to mat2-P or SRE3 adjacent to mat3-M thus designating a preferred heterochromatic donor cassette, mat2-P or mat3-M in a cell-type-specific manner.. Homothallic strains are either of the P or M mating-type and switch their mating type during vegetative growth. The complex localizes to SRE3 independently of Swi6 (P40381) or to SRE2 which is dependent on the presence of Swi6, to promote the strand exchange reaction required for mating-type switching. May also stimulate Rad51(P36601)-driven strand invasion.

Gene Ontology: DNA strand exchange activity (GO:0000150); mating type switching (GO:0007533); Swi5-Swi2 complex (GO:0034974); mating-type region heterochromatin (GO:0031934)